A lipid-related gene of Macaca mulatta (LIPID MAPS Proteome Database).

Name of this entry: Plscr2, phospholipid scramblase 2 (Macaca mulatta).